Nonalcoholic fatty liver disease-Kyoto Encyclopedia of Genes and Genomes pathway and mechanisms of disease pathogenesis
Repurposing drugs to target nonalcoholic steatohepatitis. Silvia Sookoian, et al. World J Gastroenterol. 2019 Apr 21;25(15):1783-1796. PMC6478618, F2

Nonalcoholic fatty liver disease-Kyoto Encyclopedia of Genes and Genomes pathway and mechanisms of disease pathogenesis. Pathway was retrieved from https://www.genome.jp/dbget-bin/www_bget?pathway+hsa04932; figure was modified to highlight key molecular processes. This map shows a stage-dependent progression of nonalcoholic fatty liver disease (NAFLD). In the first stage of NAFLD, pathway highlights excess lipid accumulation associated with the induction of insulin resistance, which leads to a defect in insulin suppression of free fatty acids (FAAs) disposal. In addition, two transcription factors, SREBP-1c and PPARα, activate key enzymes of lipogenesis and increase the synthesis of FAAs in liver. In the second stage, pathway is presented as a consequence of the progression to nonalcoholic steatohepatitis (NASH); the production of reactive oxygen species is enhanced due to oxidation stress through mitochondrial beta-oxidation of fatty acids and endoplasmic reticulum (ER) stress, leading to lipid peroxidation. The lipid peroxidation can further cause the production of cytokines [Fas ligand, tumor necrosis factor α (TNF-α), IL-8 and transforming growth factor], promoting cell death, inflammation and fibrosis. The activation of JNK, which is induced by ER stress, TNF-α and FAAs, is also associated with NAFLD progression. Increased JNK promotes cytokine production and initiation of hepatocellular carcinoma. Major organelles involved in the pathogenesis of NASH are also highlighted in the NAFLD-pathway, including mitochondria and mitochondrial dysfunction. In the figure, molecular targets that were further selected to explore protein-chemical interactions are highlighted by red squares. NAFLD: Nonalcoholic fatty liver disease; NASH: Nonalcoholic steatohepatitis; ER: Endoplasmic reticulum; HCC: Hepatocellular carcinoma; NAFL: Nonalcoholic fatty liver; FAAs: Free fatty acids; TNFα: tumor necrosis factor α.

Candidate Homo sapiens genes, from OCR of the figure and alias matching: SOCS3, IRS1, INS, INSR, LEP, EBP, NDUFA13, XBP1, RAC1, UNKL, TRAF2, ITCH, ATF4, BAX, BID
